1-18:3-2-18:2-digalactosyldiacylglycerol (cpd25035) in ModelSEED biochemistry

formula C51H86O15, charge 0, mass 938.0; SMILES CC/C=C\C/C=C\C/C=C/CCCCCCCC(=O)OC[C@H](CO[C@@H]1O[C@H](CO[C@@H]2O[C@H](CO)[C@H](O)[C@H](O)[C@H]2O)[C@H](O)[C@H](O)[C@H]1O)OC(=O)CCCCCCC/C=C\C/C=C\CCCCC; InChIKey OHMFSKZMPVONKQ-IERPWCHASA-N

Synonyms: 18:3-18:2-DGDG

MetaCyc CPD-8084

Formed in:
- 1,2-(9Z,12Z-octadecadienoyl)-3-O-[alpha-D-galactosyl-(1->6)-O-beta-D-galactosyl]-sn-glycerol <=> 2 H+ + 1-18:3-2-18:2-digalactosyldiacylglycerol (rxn24793, EC 1.14.99.-)
- UDP-galactose + 1-18:3-2-18:2-monogalactosyldiacylglycerol <=> UDP + H+ + 1-18:3-2-18:2-digalactosyldiacylglycerol (rxn37850)
- O2 + 2 H+ + 1,2-(9Z,12Z-octadecadienoyl)-3-O-[alpha-D-galactosyl-(1->6)-O-beta-D-galactosyl]-sn-glycerol + 2 Reduced-ferredoxins <=> 2 H2O + 1-18:3-2-18:2-digalactosyldiacylglycerol + 2 Oxidized-ferredoxins (rxn47611)
Consumed in:
- 1-18:3-2-18:2-digalactosyldiacylglycerol <=> 2 H+ + 1,2-(9Z,12Z,15Z-octadecatrienoyl)-3-O-[alpha-D-galactosyl-(1->6)-O-beta-D-galactosyl]-sn-glycerol (rxn24795, EC 1.14.99.-)
- O2 + 2 H+ + 1-18:3-2-18:2-digalactosyldiacylglycerol + 2 Reduced-ferredoxins <=> 2 H2O + 1,2-(9Z,12Z,15Z-octadecatrienoyl)-3-O-[alpha-D-galactosyl-(1->6)-O-beta-D-galactosyl]-sn-glycerol + 2 Oxidized-ferredoxins (rxn42124)